Reaction class: C1x-C1y:*-O1a:C1x+C1x-C1x+C1x
KEGG reaction class RC00478 (atom-type changes at the reaction centre, the different atoms and the matched atoms)

## Substrate-product pairs
- L-Proline / cis-4-Hydroxy-L-proline
- L-Proline / Hydroxyproline
- Cyclohexanol / Cyclohexane
- Procollagen L-proline / Procollagen trans-4-hydroxy-L-proline
- Gibberellin A20 / Gibberellin A29
- beta-Carotene / beta-Cryptoxanthin
- 13-Hydroxylupanine / Lupanine
- 2,3,4,5-Tetrahydrodipicolinate / (2S,4S)-4-Hydroxy-2,3,4,5-tetrahydrodipicolinate
- alpha-Carotene / Zeinoxanthin
- Zeaxanthin / beta-Cryptoxanthin
- Echinenone / 3'-Hydroxyechinenone
- Lutein / alpha-Cryptoxanthin
- Ferruginol / Salviol
- Gibberellin A9 / Gibberellin A51
- (2'S)-Deoxymyxol 2'-(2,4-di-O-methyl-alpha-L-fucoside) / (3R,2'S)-Myxol 2'-(2,4-di-O-methyl-alpha-L-fucoside)
- (2'S)-Deoxymyxol 2'-alpha-L-fucoside / (3R,2'S)-Myxol 2'-alpha-L-fucoside
- 3-Hydroxyechinenone / Adonixanthin
- Thermocryptoxanthin / Thermozeaxanthin
- ent-Cassa-12,15-diene / ent-Cassa-12,15-dien-2beta-ol
- ent-Isokaurene / ent-2alpha-Hydroxyisokaurene

## Reactions
- L-Proline + 2-Oxoglutarate + Oxygen <=> Hydroxyproline + Succinate + CO2 (R01252)
- Procollagen L-proline + 2-Oxoglutarate + Oxygen <=> Procollagen trans-4-hydroxy-L-proline + Succinate + CO2 (R03219)
- Gibberellin A20 + 2-Oxoglutarate + Oxygen <=> Gibberellin A29 + Succinate + CO2 (R03809)
- 2,3,4,5-Tetrahydrodipicolinate + NAD+ + H2O <=> (2S,4S)-4-Hydroxy-2,3,4,5-tetrahydrodipicolinate + NADH + H+ (R04198)
- 2,3,4,5-Tetrahydrodipicolinate + NADP+ + H2O <=> (2S,4S)-4-Hydroxy-2,3,4,5-tetrahydrodipicolinate + NADPH + H+ (R04199)
- Gibberellin A9 + 2-Oxoglutarate + Oxygen <=> Gibberellin A51 + Succinate + CO2 (R06337)
- Cyclohexane + Oxygen + NADH + H+ <=> Cyclohexanol + NAD+ + H2O (R06945)
- alpha-Carotene + 2 Reduced ferredoxin + H+ + Oxygen <=> Zeinoxanthin + 2 Oxidized ferredoxin + H2O (R07530)
- (2'S)-Deoxymyxol 2'-(2,4-di-O-methyl-alpha-L-fucoside) <=> (3R,2'S)-Myxol 2'-(2,4-di-O-methyl-alpha-L-fucoside) (R07554)
- (2'S)-Deoxymyxol 2'-alpha-L-fucoside <=> (3R,2'S)-Myxol 2'-alpha-L-fucoside (R07556)
- beta-Carotene + 2 Reduced ferredoxin + H+ + Oxygen <=> beta-Cryptoxanthin + 2 Oxidized ferredoxin + H2O (R07558)
- beta-Cryptoxanthin + 2 Reduced ferredoxin + H+ + Oxygen <=> Zeaxanthin + 2 Oxidized ferredoxin + H2O (R07559)
- Echinenone + 2 Reduced ferredoxin + H+ + Oxygen <=> 3'-Hydroxyechinenone + 2 Oxidized ferredoxin + H2O (R07561)
- 3-Hydroxyechinenone + 2 Reduced ferredoxin + H+ + Oxygen <=> Adonixanthin + 2 Oxidized ferredoxin + H2O (R07570)
- Thermocryptoxanthin <=> Thermozeaxanthin (R07579)
- alpha-Cryptoxanthin + 2 Reduced ferredoxin + H+ + Oxygen <=> Lutein + 2 Oxidized ferredoxin + H2O (R07851)
- Lupanine <=> 13-Hydroxylupanine (R09050)
- ent-Isokaurene + Oxygen + [Reduced NADPH---hemoprotein reductase] <=> ent-2alpha-Hydroxyisokaurene + H2O + [Oxidized NADPH---hemoprotein reductase] (R09861)
- L-Proline + 2-Oxoglutarate + Oxygen <=> cis-4-Hydroxy-L-proline + Succinate + CO2 (R11594)
- Ferruginol + [Reduced NADPH---hemoprotein reductase] + Oxygen <=> Salviol + [Oxidized NADPH---hemoprotein reductase] + H2O (R11974)
- ent-Cassa-12,15-diene + [Reduced NADPH---hemoprotein reductase] + Oxygen <=> ent-Cassa-12,15-dien-2beta-ol + [Oxidized NADPH---hemoprotein reductase] + H2O (R11982)

## Pathways
- Monobactam biosynthesis (rn00261)
- Lysine biosynthesis (rn00300)
- Arginine and proline metabolism (rn00330)
- Benzoate degradation (rn00362)
- Diterpenoid biosynthesis (rn00904)
- Carotenoid biosynthesis (rn00906)
- Caprolactam degradation (rn00930)
- Tropane, piperidine and pyridine alkaloid biosynthesis (rn00960)
- Metabolic pathways (rn01100)
- Biosynthesis of secondary metabolites (rn01110)
- Microbial metabolism in diverse environments (rn01120)
- Biosynthesis of amino acids (rn01230)

## Orthologs
- 4-hydroxy-tetrahydrodipicolinate reductase [EC:1.17.1.8] (K00215)
- prolyl 4-hydroxylase [EC:1.14.11.2] (K00472)
- alkane 1-monooxygenase [EC:1.14.15.3] (K00496)
- 3-phenylpropionate/trans-cinnamate dioxygenase ferredoxin reductase component [EC:1.18.1.3] (K00529)
- beta-carotene hydroxylase [EC:1.14.13.-] (K02294)
- gibberellin 2beta-dioxygenase [EC:1.14.11.13] (K04125)
- ferredoxin, 2Fe-2S (K04755)
- beta-carotene 3-hydroxylase [EC:1.14.15.24] (K15746)
- beta-ring hydroxylase [EC:1.14.-.-] (K15747)
- ent-isokaurene hydroxylase [EC:1.14.14.76] (K16083)
- beta-carotene 3-hydroxylase [EC:1.14.15.24] (K22492)
- salviol synthase [EC:1.14.14.62] (K22634)
- beta-carotene 4-ketolase/3-hydroxylase [EC:1.14.99.63 1.14.15.24 1.14.99.-] (K23037)
- cyclohexane-1-carboxylate 4-trans-hydroxylase [EC:1.14.15.40] (K27672)
